Type: phenotype
Organism: Homo sapiens

Curated causal relations that act on it:
ABL2 (Tyrosine-protein kinase ABL2) up-regulates [this phenotype] (indirect).
  Evidence (PMID 33622779; Mus musculus): Here, using cultured hippocampal neurons pooled from both sexes of mice, we provide evidence that binding to cortactin tethers Abl2 in spines, where Abl2 and cortactin maintain the small pool of stable actin required for dendritic spine stability.

ACTN1 (Alpha-actinin-1) up-regulates [this phenotype] (indirect).
  Evidence (PMID 17243894; Homo sapiens): On most principal neurons in the mammalian brain (e.g., pyramidal neurons of cortex and hippocampus, Purkinje cells of cerebellum, medium spiny neurons of striatum), the postsynaptic specialization is housed on tiny actin rich protrusions called dendritic spines The size, shape, motility, and stability of dendritic spines depend largely on actin, the primary cytoskeleton within spines.

ARHGEF6 (Rho guanine nucleotide exchange factor 6) up-regulates [this phenotype] (indirect).
  Evidence (PMID 23776207; Homo sapiens, Hep-G2 cell): Activation of ARF6 promotes cortical actin assembly (9) and plasma membrane remodeling

COMMD5 (COMM domain-containing protein 5) up-regulates [this phenotype] (indirect).
  Evidence (PMID 30021164; Homo sapiens): In this study, we identified a specific and crucial role for COMMD5 in the endocytic trafficking machinery, and especially we determined COMMD5 as an actin- and tubulin-binding protein. Our results provide further insight into the essential role of COMMD5 on every aspect of cellular processes, from membrane receptor trafficking to cytoskeleton organization, cell migration, and junctions. Here, we demonstrate that COMMD5 is crucial for the stability of the cytoskeleton. Its silencing leads to a major re-organization of actin and microtubule networks.

CTTN (Src substrate cortactin) up-regulates [this phenotype] (indirect).
  Evidence (PMID 23015759; Rattus norvegicus): Through alternative splicing, a single CTTNBP2 gene encodes three different transcripts, namely short (S), long (L), and intron forms. The interaction with cortactin is required for the function of CTTNBP2-S in dendritic spine formation because the CTTNBP2-S mutant, which no longer interacts with cortactin, is unable to rescue the spine defects resulting from CTTNBP2 knockdown. Thus CTTNBP2-S may control cortactin–F-actin cytoskeletons and regulate the formation and maintenance of dendritic spines in neurons.

CTTNBP2NL (CTTNBP2 N-terminal-like protein) up-regulates [this phenotype] (indirect).
  Evidence (PMID 23015759; Rattus norvegicus): Through alternative splicing, a single CTTNBP2 gene encodes three different transcripts, namely short (S), long (L), and intron forms. The interaction with cortactin is required for the function of CTTNBP2-S in dendritic spine formation because the CTTNBP2-S mutant, which no longer interacts with cortactin, is unable to rescue the spine defects resulting from CTTNBP2 knockdown. Thus CTTNBP2-S may control cortactin–F-actin cytoskeletons and regulate the formation and maintenance of dendritic spines in neurons.

FSCN1 (Fascin) up-regulates [this phenotype] (indirect).
  Evidence (PMID 21706053; Mus musculus, glioma cell): Plexin-B3 interacts with the actin-binding protein fascin-1. The present finding suggests fascin-1 as a potential effector of plexin-B3 to mediate the signal of Sema5A in glioma cells.Sema5A and plexin-B3 remodel F-actin cytoskeleton and induce fascin-1 translocation in glioma cells.

LINC complex (complex: SUN1, SYNE3, SYNE4, KASH5, SYNE1, SUN3, SUN5, SYNE2, SPAG4, SUN2) up-regulates [this phenotype] (indirect).
  Evidence (PMID 24481844): The extensive covalent and non-covalent attachments as well as the binding avidity between three KASH domains with three SUN domains are thought to enable the LINC complex to transmit force between the cytoskeleton and the nucleoskeleton

MAPK8 (Mitogen-activated protein kinase 8) up-regulates [this phenotype] (indirect).
  Evidence (PMID 19279717; Homo sapiens): To date it is not clear whether any genes are transcribed downstream of these two GTPases for non-canonical signaling. The prevailing dogma remains that their primary roles are indeed solely for cytoskeletal modulation

MYO10 (Unconventional myosin-X) up-regulates [this phenotype] (indirect).
  Evidence (PMID 27580874; Homo sapiens): Myosin X is required for filopodia formation and extension. myosin X functions as an antiparallel dimer in cells with a unique geometry optimized for movement on actin bundles. Myosin X facilitates initiation and elongation of filopodia, which implies favouring formation of parallel bundled F-actin filaments.

NHS (Actin remodeling regulator NHS) up-regulates [this phenotype] (indirect).
  Evidence (PMID 20332100; Homo sapiens): We demonstrate that NHS is essential for maintaining cell morphology through the regulation of actin cytoskeletal dynamics and suggest that an important mechanism of remodelling of the actin cytoskeleton during development would therefore be lost in patients with NHS.

PFN1 (Profilin-1) up-regulates [this phenotype] (indirect).
  Evidence (PMID 18667433; Homo sapiens): Additionally, the association of Ror2 with the actin-binding protein filamin A is required for Wnt5a-induced JNK activation and polarized cell migration.

ROCK1 (Rho-associated protein kinase 1) up-regulates [this phenotype] (indirect).
  Evidence (PMID 19279717; Homo sapiens): To date it is not clear whether any genes are transcribed downstream of these two GTPases for non-canonical signaling. The prevailing dogma remains that their primary roles are indeed solely for cytoskeletal modulation

ROCK2 (Rho-associated protein kinase 2) up-regulates [this phenotype] (indirect).
  Evidence (PMID 14701738; Homo sapiens): Two functions for Gem have been demonstrated, including inhibition of voltage-gated calcium channel activity and inhibition of Rho kinase-mediated cytoskeletal reorganization, such as stress fiber formation and neurite retraction. These functions for Gem have been ascribed to its interaction with the calcium channel Β subunit and Rho kinase Β, respectively.

TBCK (TBC domain-containing protein kinase-like protein) up-regulates [this phenotype] (indirect).
  Evidence (PMID 23977024; Homo sapiens): Depletion of TBCK significantly inhibits cell proliferation, reduces cell size, and disrupts the organization of actin, but not microtubule.

p38 (protein family: MAPK13, MAPK12, MAPK11, MAPK14) up-regulates [this phenotype] (indirect).
  Evidence (PMID 11591790; Homo sapiens): The p21 G protein Rho and its targets, Rho-associated coiled-coil forming protein kinases (p160ROCK/ROCK I/ROKβ and Rho kinase/ROCK II/ROKα), play a crucial role in actin cytoskeleton reorganization

SYN1 (Synapsin-1) up-regulates the activity of [this phenotype] by binding.
  Evidence (PMID 15265865; Homo sapiens, neuron): Synapsins, a family of neuron-specific phosphoproteins, have been demonstrated to regulate the availability of synaptic vesicles for exocytosis by binding to both synaptic vesicles and the actin cytoskeleton in a phosphorylation-dependent manner.

SYN2 (Synapsin-2) up-regulates the activity of [this phenotype] by binding.
  Evidence (PMID 15265865; Homo sapiens, neuron): Synapsins, a family of neuron-specific phosphoproteins, have been demonstrated to regulate the availability of synaptic vesicles for exocytosis by binding to both synaptic vesicles and the actin cytoskeleton in a phosphorylation-dependent manner.

SYN3 (Synapsin-3) up-regulates the activity of [this phenotype] by binding.
  Evidence (PMID 15265865; Homo sapiens, neuron): Synapsins, a family of neuron-specific phosphoproteins, have been demonstrated to regulate the availability of synaptic vesicles for exocytosis by binding to both synaptic vesicles and the actin cytoskeleton in a phosphorylation-dependent manner.

Regulated entity: Actin_cytoskeleton_reorganization
Identifier: SIGNOR-PH84